Acids (cpd22296) in ModelSEED biochemistry

formula CHO2R, charge 0; SMILES *C(=O)O

Synonyms: RCOOH; a carboxylic anion; acid; an acid

MetaCyc Acids

Formed in:
- H2O + H+ + N-ACYL-D-AMINO-ACID <=> Acids + D-Amino-Acids (rxn18171, EC 3.5.1.81)
- Acids [outside] <=> Acids [inside] (rxn29345)